RHEA:52628: an N-fatty-acyl-L-alpha-amino acid + H2O = an L-alpha-amino acid + a fatty acid

Participants:
- an N-fatty-acyl-L-alpha-amino acid [N-(fatty acyl)-L-α-amino acid anion]: CHEBI:136716; formula C3H2NO3R2, charge -1; SMILES [1*][C@H](NC([2*])=O)C(=O)[O-]
- H2O [water]: CHEBI:15377; formula H2O, charge 0; SMILES O
- an L-alpha-amino acid [L-α-amino acid zwitterion]: CHEBI:59869; formula C2H4NO2R, charge 0; SMILES *[C@H]([NH3+])C(=O)[O-]
- a fatty acid [fatty acid anion]: CHEBI:28868; formula CO2R, charge -1; SMILES *C(=O)[O-]
Reaction SMILES (left to right): [1*][C@H](NC([2*])=O)C(=O)[O-].[H]O[H]>>*[C@H]([NH3+])C(=O)[O-].*C(=O)[O-]
Status: approved, chemically balanced.
Gene Ontology function: GO:0004046 aminoacylase activity
Specific form of: an N-acyl-L-amino acid + H2O = an L-alpha-amino acid + a carboxylate (RHEA:15565)
General form of 12 reaction(s):
- an N-(fatty acyl)-glycine + H2O = a fatty acid + glycine (RHEA:49796)
- N-(9Z-octadecenoyl)-L-glutamate + H2O = (9Z)-octadecenoate + L-glutamate (RHEA:51460)
- an N-acyl-L-phenylalanine + H2O = L-phenylalanine + a fatty acid (RHEA:64112)
- an N-(fatty acyl)-L-serine + H2O = L-serine + a fatty acid (RHEA:64120)
- an N-(fatty acyl)-L-asparagine + H2O = L-asparagine + a fatty acid (RHEA:64140)
- an N-(fatty acyl)-L-methionine + H2O = a fatty acid + L-methionine (RHEA:64156)
- an N-(fatty acyl)-L-tryptophan + H2O = L-tryptophan + a fatty acid (RHEA:64180)
- an N-(fatty acyl)-L-tyrosine + H2O = L-tyrosine + a fatty acid (RHEA:64188)
- an N-(fatty acyl)-L-lysine + H2O = L-lysine + a fatty acid (RHEA:64196)
- an N-(fatty acyl)-L-leucine + H2O = L-leucine + a fatty acid (RHEA:64200)
- an N-(fatty acyl)-L-glutamine + H2O = L-glutamine + a fatty acid (RHEA:64208)
- an N-(fatty acyl)-L-isoleucine + H2O = L-isoleucine + a fatty acid (RHEA:64212)

Literature: PMID:27374330
